Kinetic measurements of one enzymatic reaction
Xanthomonas campestris: cellobionic acid phosphorylase (EC 2.4.1.321), XCC4077 (Q8P3J4). Source: Discovery of cellobionic acid phosphorylase in cellulolytic bacteria and fungi (PMID 24055472).
  forward direction; rate law Michaelis-Menten; recombinant; pH 6, 30 °C; Km(D-Glucuronate) 0.0024 ± 0.0002 M, concentration(D-Glucuronate) 0.0005 to 0.02 M, concentration(alpha-D-Glucose 1-phosphate) 0.01 M, concentration(unknown compound) 3.7e-09 M, kcat 43 ± 1 s^-1, kcat/Km(D-Glucuronate) 1.8e+04 M^-1 s^-1

Reaction: alpha-D-Glucose 1-phosphate + D-Glucuronate <-> Phosphate + 3-O-beta-D-Glucopyranosyl-D-glucuronic acid (SABIO-RK)
MetaNetX Reaction: MNXR172028